# Dihexosyl ceramide

SwissLipids class SLM:000399708.
Abbreviation: Hex2Cer
Parent class: Ceramides and derivatives; Glycosphingolipids
ChEBI: CHEBI:63415
Subclasses: Lactosyl ceramide (d18:1(4E)); Sulfolactosyl ceramide (d18:1(4E)); Lactosyl ceramide (d20:0); Lactosyl ceramide (d20:1(4E)); Lactosyl ceramide (d18:0)
Lipid structures in the class: 369